Relations of Homo sapiens SUN2 in PhosphoSitePlus, through Pathway Commons

SUN2 has its phosphorylation controlled by ATR [PMID 12239280, 18077418, 18452278, 23186163, 23911959, 24275569 and 4 more]; PRKACA [PMID 12239280, 18077418, 18452278, 19651622, 20058876, 20164059 and 19 more].